eicosanoyl-CoA:methylmalonyl-CoA C-acyltransferase (mycocerosate-forming)
KEGG reaction R11450

Equation:
Eicosanoyl-CoA + 4 Methylmalonyl-CoA + 8 NADPH + 8 H+ + Acyl-carrier protein <=> C32-Mycocerosyl-[acp] + 5 CoA + 4 CO2 + 8 NADP+ + 4 H2O

Compounds:
- H2O (C00001, H2O)
- NADPH (C00005, C21H30N7O17P3)
- NADP+ (C00006, C21H29N7O17P3)
- CoA (C00010, C21H36N7O16P3S)
- CO2 (C00011, CO2)
- H+ (C00080, H)
- Acyl-carrier protein (C00229, HSR)
- Eicosanoyl-CoA (C02041, C41H74N7O17P3S)
- Methylmalonyl-CoA (C02557, C25H40N7O19P3S)
- C32-Mycocerosyl-[acp] (C21393, C32H63OSR)

Substrate-product pairs:
- Acyl-carrier protein / C32-Mycocerosyl-[acp] (RC00039)
- Eicosanoyl-CoA / C32-Mycocerosyl-[acp] (RC03439)

Enzymes:
- mycocerosate synthase (EC 2.3.1.111)

Orthologs:
- mycocerosic acid synthase (mas, K11628)

Comment:
- Acy-carrier protein is acp domain of the enzyme itself.
